Organism: Drosophila melanogaster

Components:
1. tetra-mu3-sulfido-tetrairon(1+) (CHEBI:33723), 1 copy
2. PolZ1 (DNA polymerase zeta catalytic subunit, UniProt Q9GSR1), 1 copy
3. PolZ2 (DNA polymerase zeta subunit 2, UniProt Q9VNE1)
4. PolD2 (DNA polymerase delta subunit 2, UniProt Q9W088)
5. PolD3 (DNA polymerase delta subunit 3, UniProt Q9Y118)

Comment: PSI-XML 2.5 interaction id 2519
EC: 2.7.7.7
Rhea reactions: RHEA:22508
Evidence: biological system reconstruction evidence based on inference from background scientific knowledge used in manual assertion (ECO:0005547)
References: PMID 31933406

Complex: DNA polymerase zeta complex
Complex Portal accession: CPX-2426

Error prone DNA polymerase active in translesion DNA synthesis in response to stalled DNA replication forks, for example at sites of covalent DNA lesions such as UV radiation-induced photo-products.

Gene Ontology: zeta DNA polymerase complex (GO:0016035); damaged DNA binding (GO:0003684); DNA-directed DNA polymerase activity (GO:0003887); error-prone translesion synthesis (GO:0042276)